# 5,10-Dihydrophenazine-1-carboxylate + Oxygen <=> Phenazine-1-carboxylate + Hydrogen peroxide
KEGG reaction R11577

Equation:
5,10-Dihydrophenazine-1-carboxylate + Oxygen <=> Phenazine-1-carboxylate + Hydrogen peroxide

Compounds:
* Oxygen (C00007, O2)
* Hydrogen peroxide (C00027, H2O2)
* 5,10-Dihydrophenazine-1-carboxylate (C20981, C13H10N2O2)
* Phenazine-1-carboxylate (C21442, C13H8N2O2)

Substrate-product pairs:
* 5,10-Dihydrophenazine-1-carboxylate / Phenazine-1-carboxylate (RC02502)

Pathways:
* Phenazine biosynthesis (map00405)
* Metabolic pathways (map01100)
* Biosynthesis of secondary metabolites (map01110)

Modules:
* Pyocyanine biosynthesis, chorismate => pyocyanine (M00835)

Comment:
* spontaneous

Cross-references:
* RHEA: 49959
